Sulfate adenylyltransferase subunit 1 (cysN, b2751, UniProt P23845); also called ATP-sulfurylase large subunit, Sulfate adenylate transferase, SAT

Organism: Escherichia coli K-12 MG1655
EC: 2.7.7.4
Location: Cytoplasmic
General function: Involved in GTPase activity
Specific function: May be the GTPase, regulating ATP sulfurylase activity

Reactions:
Adenosine triphosphate + Hydrogen ion + Sulfate => Adenosine phosphosulfate + Pyrophosphate

Pathways:
Sulfur metabolism (PW000922); cysteine biosynthesis (PW000800); sulfur metabolism (butanesulfonate) (PW000923); sulfur metabolism (ethanesulfonate) (PW000925); sulfur metabolism (isethionate) (PW000926); sulfur metabolism (methanesulfonate) (PW000927); sulfur metabolism (propanesulfonate) (PW000924)

Metabolites:
Adenosine phosphosulfate; Adenosine triphosphate; Adenylylselenate; Guanosine diphosphate; Guanosine triphosphate; Hydrogen ion; Phosphate; Pyrophosphate; Selenate; Sulfate; Water

Gene Ontology:
Function: binding; catalytic activity; GTP binding; GTPase activity; guanyl nucleotide binding; guanyl ribonucleotide binding; hydrolase activity; hydrolase activity, acting on acid anhydrides; hydrolase activity, acting on acid anhydrides, in phosphorus-containing anhydrides; nucleoside-triphosphatase activity; nucleotide binding; purine nucleotide binding; pyrophosphatase activity; transferase activity; transferase activity, transferring phosphorus-containing groups

References:
PMID 9278503, PMID 16738553, PMID 2828368, PMID 1316900